Pathway: AMP biosynthesis via salvage pathway
Organism: Wolbachia pipientis wMel

Class: Purine metabolism

Sub-pathway: AMP from ADP
Step 1 of 1: Adenylate kinase, gene adk (WD_0661), UniProt Q73HA6, EC 2.7.4.3
  AMP + ATP = 2 ADP [RHEA:12973]
  Location: Cytoplasm
  Function: Catalyzes the reversible transfer of the terminal phosphate group between ATP and AMP. Plays an important role in cellular energy homeostasis and in adenine nucleotide metabolism.
  Evidence for the pathway: by sequence model
